N-methyl-7H-dibenzo(c,g)carbazole
Homo sapiens, Comparative Toxicogenomics Database, MeSH C041150

Interactions in context:
- CYP1A1 protein affects the metabolism of and results in increased activity of N-methyl-7H-dibenzo(c,g)carbazole (PMID 15534862)
- CYP1A2 protein affects the metabolism of and results in increased activity of N-methyl-7H-dibenzo(c,g)carbazole (PMID 15534862)
- CYP3A4 protein results in increased metabolism of N-methyl-7H-dibenzo(c,g)carbazole (PMID 21798277)
- [CYP3A4 protein results in increased metabolism of N-methyl-7H-dibenzo(c,g)carbazole] which results in increased mutagenesis of HPRT1 exon (PMID 21798277)
